2-Oxo-glutaric acid + L-Aspartic acid = L-Glutamic acid + Oxaloacetic acid ( Alanine,Aspartic acid and Asparagine metabolism )

Organism: Homo sapiens
Source: INOH (Pathway Commons 12) MI0020218

Steps:

Reaction 1: Transference
Equation: L-Glutamic acid + Oxaloacetic acid <=> 2-Oxo-glutaric acid + L-Aspartic acid
Takes place in: cell
Enzyme or catalyst: GOT1 | GOT2
Follows, from another pathway: ATP + Pyruvic acid + CO2 + H2O = ADP + Oxaloacetic acid + Orthophosphate ( Alanine,Aspartic acid and Asparagine metabolism )

Members (2): GOT1, GOT2